2-phenylacetonitrile oxide (cpd23383) in ModelSEED biochemistry

formula C8H9NO2, charge 0, mass 133.0; SMILES O=[N+]([O-])CCc1ccccc1; InChIKey XAWCLWKTUKMCMO-UHFFFAOYSA-N

Synonyms: (2-phenylethylidene)azinic acid; 1-aci-nitro-2-phenylethane; 1-aci-nitro-2-(phenyl)ethane; phenylacetonitrile oxide

MetaCyc CPD-12383; ChEBI 136829

Formed in:
- O2 + N-Benzylformamide + Reduced flavin <=> H2O + H+ + Flavin + 2-phenylacetonitrile oxide (rxn42286)
- O2 + (E)-Phenylacetaldoxime + reduced [NADPH--hemoprotein reductase] <=> H2O + H+ + 2-phenylacetonitrile oxide + oxidized [NADPH--hemoprotein reductase] (rxn53279)
Consumed in:
- NADPH + H+ + 2-phenylacetonitrile oxide => H2O + NADP + (Z)-Phenylacetaldehyde oxime (rxn21793, EC 1.-.-.-)
- GSH + 2-phenylacetonitrile oxide => H2O + S-[(Z)-Phenylacetohydroximoyl]-L-glutathione (rxn21809)